Connection between Periodontitis-Induced Low-Grade Endotoxemia and Systemic Diseases: Neutrophils as Protagonists and Targets
Connection between Periodontitis-Induced Low-Grade Endotoxemia and Systemic Diseases: Neutrophils as Protagonists and Targets. Ljubomir Vitkov, et al. Int J Mol Sci. 2021 May;22(9):4647. PMC8125370, F1

Concept of trained immunity. (a) The LPS signaling pathway via Toll-like receptor 4 (TLR4) and the nuclear factor kappa-light-chain-enhancer of activated B cells (NF-κB) constitutes a hallmark of both innate and adaptive immune activation. NF-κB is a protein complex controlling the transcription of DNA, cytokine production, cell survival. It orchestrates the immune response to infection. The activation of NF-κB is initiated by the signal-induced degradation of Nuclear factor of kappa light polypeptide gene enhancer in B-cells inhibitor (I-κB) proteins; and (b) comparison between innate and adaptive immunity. Innate and adaptive immunity provide broad and antigen-specific protection, respectively. (Top) innate immunity can provide protection against heterologous stimuli. Adaptive memory (bottom) is elicited with primary exposure to a specific antigen, and then, a secondary exposure and subsequent protection requires exposure to the same antigenic epitopes.
